Drug: Hydromethylthionine mesylate (USAN)
KEGG drug D11384

## Properties
- Formula: C16H19N3S. (CH4SO3)2
- Exact mass: 477.1062
- Mol weight: 477.63

## Efficacy
- Tau protein inhibitor

## Targets
- MAPT (TAU)

## Pathways of the targets
- MAPK signaling pathway (hsa04010)
- Alzheimer disease (hsa05010)
- Pathways of neurodegeneration - multiple diseases (hsa05022)

## Classification
- Anatomical Therapeutic Chemical (ATC) classification > N NERVOUS SYSTEM > N06 PSYCHOANALEPTICS > N06D ANTI-DEMENTIA DRUGS > N06DX Other anti-dementia drugs > N06DX07 Hydromethylthionine
- Target-based classification of drugs > Not elsewhere classified > Cellular process > Cytoskeleton > MAPT (TAU)

## Comment
- Treatment of Alzheimer's disease (AD)
- ATC code: N06DX07
- Chemical structure group: DG03014

## Cross-references
- CAS: 1236208-20-0
- PubChem: 384585362
